Organism: Homo sapiens
Source: scConnect, family

Members (2):
1. SLC20A1, SLC20A2

Category: SLC20 family of sodium-dependent phosphate transporters